COL18A1 (collagen, type XVIII, alpha 1)
Signalling relations curated in SPIKE. Organism: Homo sapiens.

Upstream: TP53 activates (+) COL18A1 by transcription regulation. Automated transfer [Riley 2008, PMID 18431400]
Interacts with: TECPR1 (IP) [PMID 20562859]; FBLN2 (IP) [PMID 16713569]